Pathway figure: Example of a visualisation of a significant pathway using the SetRank package
Paper: Avoiding the pitfalls of gene set enrichment analysis with SetRank. Cedric Simillion, et al. BMC Bioinformatics. 2017;18:151. PMC5336655, F4
Candidate Homo sapiens genes, from OCR of the figure and alias matching: CD33, CEBPA, RARA, PML, RUNX1, CBFB, SPI1, MYH11, WT1, CD14, ANPEP, KIT, MPO, NRAS, KRAS

Caption: Example of a visualisation of a significant pathway using the SetRank package. Shown are the interactions between genes in the “Acute Myeloid Leukemia (AML)” gene set of the KEGG DISEASE database. The expression data from dataset GSE14924 CD4, which compared AML patients to healthy subjects, is overlayed on top of the network. Node color reflects the log-fold change; the size of the node label reflects the significance of difference in expression; the node label color reflects the gene rank when sorted by p-value – a rank of 1.0 means the lowest p-value. The node width reflects the global betweenness, i.e. the betweenness of a node in the entire interactome; the node height the local betweenness, i.e. the betweenness in the pathway; the node border color reflects the log-ratio between the local and global betweenness
